D-tagatose-1-phosphate kinase
KEGG ortholog K25602
Symbol: tagK
EC: 2.7.1.234

## Functional classification
  KEGG Orthology (KO) > Not Included in Pathway or Brite > Unclassified: metabolism > Enzymes with EC numbers
  Enzymes > 2. Transferases > 2.7  Transferring phosphorus-containing groups > 2.7.1  Phosphotransferases with an alcohol group as acceptor > 2.7.1.234  D-tagatose-1-phosphate kinase

## Cross-references
  COG: COG1105

## References
  Van der Heiden E et al. Synthesis and Physicochemical Characterization of D-Tagatose-1-Phosphate: The Substrate of the Tagatose-1-Phosphate Kinase in the Phosphotransferase System-Mediated D-Tagatose Catabolic Pathway of Bacillus licheniformis. J Mol Microbiol Biotechnol 25:106-19 (2015) doi:10.1159/000370115
